A KEGG ortholog group

Diseases
- Focal segmental glomerulosclerosis (H00626)

Functional classification
- KEGG Orthology (KO) > Brite Hierarchies > Protein families: genetic information processing > Ubiquitin system
- Enzymes > 2. Transferases > 2.3  Acyltransferases > 2.3.2  Aminoacyltransferases > 2.3.2.27  RING-type E3 ubiquitin transferase
- Ubiquitin system > Ubiquitin ligases (E3) > Single Ring-finger type E3 > TRIM/RBCC proteins

Name of this ortholog: tripartite motif-containing protein 8
KEGG ortholog K12001
Symbol: TRIM8
EC: 2.3.2.27

Genes in model organisms
- Homo sapiens (human): TRIM8
- Mus musculus (house mouse): Trim8
- Rattus norvegicus (rat): Trim8
- Danio rerio (zebrafish): trim8a, trim8b

References
- Toniato E et al. TRIM8/GERP RING finger protein interacts with SOCS-1. J Biol Chem 277:37315-22 (2002) PMID:12163497
